MNXR115714: aryl sulfotransferase

Reaction: adenosine 3',5'-bisphosphate + H(+) + an aryl sulfate = 3'-phosphoadenylyl sulfate + a phenol
Mass and charge balanced.
Compounds:
- adenosine 3',5'-bisphosphate (MNXM1103458; chebi:58343), C10H11N5O10P2, charge -4, SMILES NC1=NC=NC2=C1N=CN2[C@@H]1O[C@H](COP(=O)([O-])[O-])[C@@H](OP(=O)([O-])[O-])[C@H]1O
- H(+) (MNXM1; mnx:PROTON), H, charge 1, SMILES [H+]
- an aryl sulfate (MNXM730151; metacycM:Aryl-sulfates), C6O4S*5, charge -1, SMILES [*]C1=C([*])C([*])=C(OS(=O)(=O)[O-])C([*])=C1[*]
- 3'-phosphoadenylyl sulfate (MNXM1104555; chebi:58339), C10H11N5O13P2S, charge -4, SMILES NC1=NC=NC2=C1N=CN2[C@@H]1O[C@H](COP(=O)([O-])OS(=O)(=O)[O-])[C@@H](OP(=O)([O-])[O-])[C@H]1O
- a phenol (MNXM743990; metacycM:Phenols), C6HO*5, charge 0, SMILES [*]C1=C([*])C([*])=C(O)C([*])=C1[*]
EC numbers: 2.8.2.1 (aryl sulfotransferase)

The same reaction in each source database:
- MetaCyc ARYL-SULFOTRANSFERASE-RXN: 3'-phosphoadenylyl-sulfate + a phenol => adenosine 3',5'-bisphosphate + an aryl sulfate + H+
